Data on one enzyme class from the literature (BRENDA) (part 1 of 5)
Reaction: an (S)-2-hydroxy carboxylate + O2 = a 2-oxo carboxylate + H2O2

Jones, J.M.; Morrell, J.C.; Gould, S.J. Identification and characterization of HAOX1, HAOX2, and HAOX3, three human peroxisomal 2-hydroxy acid oxidases (2000), J. Biol. Chem., 275, 12590-12597.
Organisms: Homo sapiens, Rattus sp.
Natural substrates and products: 2-hydroxyoctanoate + O2 -> 2-oxooctanoate + H2O2 (substrates for isoenzymes HAOX1, HAOX2, preferred substrate for isoenzyme HAOX3) [Homo sapiens]; 2-hydroxypalmitate + O2 -> 2-oxopalmitate + H2O2 (substrates for isoenzymes HAOX1, HAOX2) [Homo sapiens]; glycolate + O2 -> glyoxylate + H2O2 [Rattus sp.]; glycolate + O2 -> glyoxylate + H2O2 (highest activity for isoenzyme HAOX1, no activity for isoenzymes HAOX2, HAOX3) [Homo sapiens]; glyoxylate + O2 -> ? + H2O2 [Rattus sp.]; glyoxylate + O2 -> ? + H2O2 (substrate for isoenzyme HAOX1) [Homo sapiens]
Cofactors: FMN [Homo sapiens, Rattus sp.]
KM: 0.045 mM for 2-Hydroxyoctanoate (isoenzyme HAOX3) [Homo sapiens]; 0.12 mM for glycolate (isoenzyme HAOX1) [Homo sapiens]
Localisation: peroxisome [Homo sapiens, Rattus sp.]
Source tissue: kidney [Rattus sp.]; kidney (distribution of isoenzyme HAOX2) [Homo sapiens]; liver [Rattus sp.]; liver (distribution of isoenzymes HAOX1, HAOX2) [Homo sapiens]; pancreas (distribution of isoenzymes HAOX1, HAOX3) [Homo sapiens]
Cloning: expression in Escherichia coli, expression in human skin fibroblasts [Homo sapiens]
Purification: recombinant isoenzymes [Homo sapiens]

Iwamoto, K.; Ikawa, T. A novel glycolate oxidase requiring flavin mononucleotide as the cofactor in the Prasinophycean alga Mesostigma viride (2000), Plant Cell Physiol., 41, 988-991.
Organisms: Mesostigma viride
Natural substrates and products: D-2 -hydroxyisocaproate + O2 -> 2-oxoisocaproate + H2O2 (48% of the activity compared to glycolate); DL-2-hydroxybutyrate + O2 -> 2-oxobutyrate + H2O2 (68% of the activity compared to glycolate); DL-2-hydroxyvalerate + O2 -> 2-oxovalerate + H2O2 (39% of the activity compared to glycolate); glycolate + O2 -> glyoxylate + H2O2; glyoxylate + O2 -> ? + H2O2 (26% of the activity compared to glycolate); homoserine + O2 -> ? + H2O2 (traces of activity); L-lactate + O2 -> pyruvate + H2O2 (28% of the activity compared to glycolate)
Cofactors: FMN (most effective electron acceptor)
Inhibitors (-): 2-pyridylhydroxymethanesulfonate (strong inhibition between 0.1-1 mM); 8-hydroxyquinoline (50% inhibition at 0.05 mM); bipyridine (strong inhibition); o-phenanthroline (strong inhibition between 0.1-1.0 mM); rotenone (50% inhibition at 0.1 mM)
KM: 0.3 mM for glycolate; 9.3 mM for L-lactate
Source tissue: cell culture
pH optimum: 9
pH range: 8.3-9.5 (80% of the maximum activity within)

Ferjancic-Biagini, A.; Dupuis, L.; De Caro, J.; Puigserver, A. Inhibitory effects of anions and active site amino acid sequence of chicken liver L-2-hydroxyacid oxidase A, a member of the FMN-dependent alpha-hydroxy acid oxidizing enzyme family (1998), Biochimie, 80, 1047-1054.
Organisms: Gallus gallus
Natural substrates and products: L-2-hydroxy-4-methylthiobutanoic acid + O2 -> 3-(methylthio)propanoate + HCO3- (oxidative decarboxylation)
Cofactors: FMN
Inhibitors (-): acetate (mixed-type non-competitive inhibition); caproate (mixed-type non-competitive inhibition); oxalate (mixed-type non-competitive inhibition, increasing inhibitory effects as the number of carbons in aliphatic chains decreases); oxamate (mixed-type non-competitive inhibition); propionate (mixed-type non-competitive inhibition)
Ki: 3 mM for caproate; 5 mM for oxalate; 126 mM for propionate; 171 mM for oxamate; 494 mM for acetate (decreasing values as the number of carbons in the alkyl side chain increases from 1 to 2 and to 5)
KM: 1.82 mM for L-2-hydroxy-4-methylthiobutanoic acid
kcat: 0.74 s-1 for L-2-hydroxy-4-methylthiobutanoic acid
Localisation: peroxisome
Source tissue: kidney; liver (isoenzyme L-2-hydroxyacid oxidase A)

Stenberg, K.; Lindqvist, Y. Three-dimensional structures of glycolate oxidase with bound active-site inhibitors (1997), Protein Sci., 6, 1009-1015.
Organisms: Spinacia oleracea
Natural substrates and products: glycolate + O2 -> glyoxylate + H2O2
Cofactors: FMN
Inhibitors (-): 3-decyl-2,5-dioxo-4-hydroxy-3-pyrroline (bound to the active site in the three-dimensional structure); 4-carboxy-5-(1-pentyl)hexylsulfanyl-1,2,3-triazole (bound to the active site in the three-dimensional structure)
Crystal structure: tert-butanol precipitation, bound active-site inhibitors
Cloning: expression in Escherichia coli
Purification: recombinant enzyme

Payne, M.S.; Petrillo, K.L.; Gavagan, J.E.; DiCosimo, R.; Wagner, L.W.; Anton, D.L. Engineering Pichia pastoris for biocatalysis: co-production of two active enzymes (1997), Gene, 194, 179-182.
Organisms: Spinacia oleracea
Natural substrates and products: glycolate + O2 -> glyoxylate + H2O2
Cloning: coexpression of glycolate oxidase and catalase T in Pichia pastoris
Application: synthesis (production of glyoxylate in biocatalysis of co-produced glycolate oxidase and catalase T)

Belmouden, A.; Lederer, F. The role of a beta barrel loop 4 extension in modulating the physical and functional properties of long-chain 2-hydroxy-acid oxidase isozymes (1996), Eur. J. Biochem., 238, 790-798.
Organisms: Rattus sp.
Substrates and products: DL-2-hydroxy-4-methylthiobutanoic acid + 2,6-dichlorophenolindophenol -> 2-oxo-4-methylthiobutanoic acid + reduced 2,6-dichlorophenolindophenol; DL-2-hydroxybutyrate + 2,6-dichlorophenolindophenol -> 2-oxobutyrate + reduced 2,6-dichlorophenolindophenol; L-2-hydroxyisocaproate + 2,6-dichlorophenolindophenol -> 2-oxoisocaproate + reduced 2,6-dichlorophenolindophenol; L-lactate + 2,6-dichlorophenolindophenol -> pyruvate + reduced 2,6-dichlorophenolindophenol; L-leucine + 2,6-dichlorophenolindophenol -> ? + reduced 2,6-dichlorophenolindophenol; L-mandelate + 2,6-dichlorophenolindophenol -> oxo(phenyl)acetic acid + reduced 2,6-dichlorophenolindophenol; L-phenyllactate + 2,6-dichlorophenolindophenol -> phenylpyruvate + reduced 2,6-dichlorophenolindophenol
Cofactors: FMN (three-residue insertion of loop 4 in isozyme beta2 influences ionisation state of FMN)
Inhibitors (-): oxalate (competitive inhibition); pyruvate (competitive inhibition); trans-cinnamate (competitive inhibition)
Ki: 1 mM for trans-cinnamate (isozyme beta1); 1.9 mM for trans-cinnamate (isozyme beta2); 10.5 mM for oxalate (isozyme beta1); 15.9 mM for pyruvate (isozyme beta1); 18.3 mM for pyruvate (isozyme beta2); 23 mM for oxalate (isozyme beta2)
KM: 0.09 mM for L-Phenyllactate (isozyme beta1); 0.13 mM for L-Phenyllactate (isozyme beta2); 0.16 mM for L-Mandelate (isozyme beta1); 0.23 mM for L-Mandelate (isozyme beta2); 0.3 mM for L-2-Hydroxyisocaproate (isozyme beta1); 0.32 mM for L-2-Hydroxyisocaproate (isozyme beta2); 0.7 mM for DL-2-hydroxy-4-methylthiobutanoic acid; 1.1 mM for DL-2-hydroxy-4-methylthiobutanoic acid (isozyme beta2); 2.04 mM for DL-2-hydroxybutyrate (isozyme beta2); 2.5 mM for DL-2-hydroxybutyrate (isozyme beta1); 4.7 mM for L-lactate (isozyme beta2); 5.3 mM for L-leucine (isozyme beta2); 6.1 mM for L-lactate (isozyme beta1); 6.4 mM for L-leucine (isozyme beta1)
kcat: 0.014 s-1 for L-leucine (isozymes beta1 and beta2); 0.26 s-1 for L-lactate (isozyme beta1); 0.38 s-1 for L-lactate (isozyme beta2); 0.59 s-1 for L-Phenyllactate (isozyme beta1); 0.7 s-1 for L-Phenyllactate (isozyme beta2); 1.55 s-1 for L-Mandelate (isozyme beta1); 1.66 s-1 for DL-2-hydroxybutyrate (isozyme beta1); 1.9 s-1 for DL-2-hydroxy-4-methylthiobutanoic acid (isozyme beta2); 2 s-1 for L-2-Hydroxyisocaproate (isozyme beta1); 2 s-1 for DL-2-hydroxybutyrate (isozyme beta2); 2.1 s-1 for DL-2-hydroxy-4-methylthiobutanoic acid (isozyme beta1); 2.4 s-1 for L-2-Hydroxyisocaproate (isozyme beta2); 2.51 s-1 for L-Mandelate (isozyme beta2)
Specific activity: 0.78 µmol/min/mg (isozyme beta1)
Localisation: peroxisome
Storage: 4°C, 60% ammonium sulfate precipitate, several months
Cloning: expression in Escherichia coli
Purification: recombinant isozymes beta1, beta2

Stenberg, K.; Lindqvist, Y. High-level expression, purification, and crystallization of recombinant spinach glycolate oxidase in Escherichia coli (1996), Protein Expr. Purif., 8, 295-298.
Organisms: Spinacia oleracea
Natural substrates and products: glycolate + O2 -> glyoxylate + H2O2
Cofactors: FMN
Localisation: peroxisome
Cloning: high-level expression in Escherichia coli
Purification: to crystalline state, recombinant enzyme

Payne, M.S.; Petrillo, K.L.; Gavagan, J.E.; Wagner, L.W.; DiCosimo, R.; Anton, D.L. High-level production of spinach glycolate oxidase in the methylotrophic yeast Pichia pastoris: engineering a biocatalyst (1995), Gene, 167, 215-219.
Organisms: Spinacia oleracea
Natural substrates and products: glycolate + O2 -> glyoxylate + H2O2
Cofactors: FMN
Localisation: peroxisome
Source tissue: leaf
Crystal structure: ammonium sulfate precipitation, 2.6 A resolution of a two subunit apoenzyme
Cloning: expression in Pichia pastoris
Purification: recombinant enzyme
Application: synthesis

Sandalova, T.; Lindqvist, Y. Crystal structure of apo-glycolate oxidase (1993), FEBS Lett., 327, 361-365.
Organisms: Spinacia oleracea
Natural substrates and products: glycolate + O2 -> glyoxylate + H2O2
Cofactors: FMN
Purification: to homogeneity

Dupuis, L.; De Caro, J.; Brachet, P.; Puigserver, A. Purification and some characteristics of chicken liver L-2-hydroxyacid oxidase A (1990), FEBS Lett., 266, 183-186.
Organisms: Gallus gallus
Natural substrates and products: glycolate + O2 -> glyoxylate + H2O2
Cofactors: FMN
KM: 0.1 mM for glycolate
Specific activity: 2.08 µmol/min/mg
Localisation: peroxisome
Source tissue: liver
Subunits: tetramer (4 * 37800, SDS-PAGE)
Molecular weight: 37800 Da (4 * 37800, SDS-PAGE); 169000 Da (non-denaturating gel electrophoresis)
Storage: 4°C, 10 mM Tris-HCl, 15 mM NaCl, 0.02 mM FMN, 1 mM EDTA, several weeks, cannot be stored frozen at -20°C or -80°C
Purification: to homogeneity, chromatography techniques

Urban, P.; Chirat, I.; Lederer, F. Rat kidney L-2-hydroxyacid oxidase. Structural and mechanistic comparison with flavocytochrome b2 from bakerÆs yeast (1988), Biochemistry, 27, 7365-7371.
Organisms: Rattus sp.
Natural substrates and products: DL-2-hydroxybutyrate + O2 -> 2-oxobutyrate + H2O2; DL-2-hydroxycaproate + O2 -> 2-oxocaproate + H2O2; DL-2-hydroxyvalerate + O2 -> 2-oxovalerate + H2O2; DL-methionine + O2 -> ? + H2O2; L-2-hydroxyisocaproate + O2 -> 2-oxoisocaproate + H2O2; L-lactate + O2 -> pyruvate + H2O2; L-leucine + O2 -> ? + H2O2; L-mandelate + O2 -> ? + H2O2; L-tryptophan + O2 -> ? + H2O2
Substrates and products: 2-hydroxybutanoate + bromopyruvate + ? -> bromolactate + pyruvate + ? (transhydrogenation reaction); DL-3-chlorolactate + O2 -> 3-chloropyruvate + H2O2; DL-phenyllactate + O2 -> phenylpyruvate + H2O2
Cofactors: FMN (one FAD per subunit)
Inhibitors (-): 2-hydroxybutynoate (inhibition of transhydrogenation reaction); phosphate (50% inhibition at 0.1 M)
KM: 0.1 mM for DL-phenyllactate (pH 7.0 and 7.5); 0.15 mM for DL-2-hydroxycaproate (pH 7.5); 0.25 mM for DL-2-hydroxyvalerate (pH 7.5); 0.25 mM for DL-2-hydroxycaproate (pH 7.0); 0.35 mM for DL-2-hydroxyvalerate (pH 7.0); 0.4 mM for L-Mandelate (pH 7.5); 0.6 mM for DL-2-hydroxybutyrate (pH 7.0); 0.7 mM for L-2-Hydroxyisocaproate (pH 7.5); 0.7 mM for DL-3-chlorolactate (pH 7.5); 0.8 mM for L-Mandelate (pH 7.0); 0.8 mM for DL-3-chlorolactate (pH 7.0); 0.9 mM for L-2-Hydroxyisocaproate (pH 7.0); 1 mM for DL-2-hydroxybutyrate (pH 7.5); 1.8 mM for L-lactate (pH 7.0); 3.4 mM for L-lactate (pH 7.5); 4 mM for DL-methionine (pH 7.5); 4.4 mM for Bromopyruvate (transhydrogenation reaction); 6 mM for L-leucine (pH 7.5); 35 mM for L-tryptophan (pH 7.5)
kcat: 0.36 s-1 for Bromopyruvate (transhydrogenation reaction)
Specific activity: 1.2 µmol/min/mg
Source tissue: kidney
Purification: to homogeneity, 2-step chromatography

Gunshore, S.; Brush, E.J.; Hamilton, G.A. Equilibrium constants for the formation of glyoxylate thiohemiacetals and kinetic constants for their oxidation by O2 catalyzed by L-hydroxy acid oxidase (1985), Bioorg. Chem., 13, 1-13.
Organisms: Rattus sp.
Natural substrates and products: DL-2-hydroxybutyrate + O2 -> 2-oxobutyrate + H2O2 (best substrate tested); glyoxylate thiohemiacetals + O2 -> ? + H2O2 (possible natural substrates, i.e. glyoxylate thiohemiacetals of coemzyme A, D-phosphopantetheine, D-pantetheine, N-acetylcysteamine, 2-mercaptoethanol, DL-dihydrolipoate, propane-1,3-dithiol)
KM: 0.6 mM for DL-2-hydroxybutyrate
kcat: 0.76 s-1 for DL-2-hydroxybutyrate
Source tissue: kidney

Tolbert, N.E. Metabolic pathways in peroxisomes and glyoxysomes (1981), Annu. Rev. Biochem., 50, 133-157.
Organisms: Mammalia, plant, Rattus sp.
Natural substrates and products: D-2 -hydroxyisocaproate + O2 -> 2-oxoisocaproate + H2O2 (liver enzyme is much less active with C4 or C5 alpha-hydroxy acids but as active as with glycolate) [Rattus sp.]; glycolate + O2 -> glyoxylate + H2O2 [Mammalia, Rattus sp., plant]
Cofactors: FMN [Mammalia, Rattus sp., plant]
Specific activity: 2.4-4.8 µmol/min/mg (liver enzyme) [Rattus sp.]
Localisation: peroxisome [Mammalia, Rattus sp., plant]
Source tissue: kidney [Mammalia, Rattus sp.]; leaf [plant]; liver [Mammalia, Rattus sp.]; hepatic or leaf glycolate oxidases oxidize best glycolate and alpha-hydroxyisocaproate, that from kidney oxidizes only long-chain alpha-hydroxy acids [Mammalia, Rattus sp., plant]; Kidney enzyme oxidizes only long-chain alpha-hydroxy acids. The liver enzyme also oxidizes L-amino acids [Mammalia]; pancreas [Mammalia]

Brush, E.J.; Hamilton, G.A. Thiol-glyoxylate adducts as substrates for rat kidney L-alpha-hydroxy acid oxidase (1981), Biochem. Biophys. Res. Commun., 103, 1194-1200.
Organisms: Rattus sp.
Natural substrates and products: DL-2-hydroxybutyrate + O2 -> 2-oxobutyrate + H2O2; glyoxylate + O2 -> ? + H2O2 (in the absence of any nucleophile less than 2% of the activity compared to glycolate); thiol-glyoxylate adducts + O2 -> an oxalyl thioester + H2O2 (may be the physiological substrates)
Substrates and products: 2-mercaptoethanol-glyoxylate adduct + O2 <=> ?; coenzyme A-glyoxylate adduct + O2 <=> ?; N-acetylcysteamine-glyoxylate adduct + O2 <=> ?; pantetheine-glyoxylate adduct + O2 <=> ?; propane-1,3-dithiol-glyoxylate adduct + O2 <=> ?
Inhibitors (-): dihydrolipoate (competitive inhibition of 2-hydroxybutyrate oxidation)
Ki: 0.13 mM for dihydrolipoate
KM: 0.03 mM for propane-1,3-dithiol-glyoxylate adduct; 0.3 mM for O2 (oxidation of 2-hydroxybutyrate); 0.4 mM for N-acetylcysteamine-glyoxylate adduct; 0.46 mM for O2 (oxidation of propane-1,3-dithiol-glyoxylate adduct); 0.7 mM for pantetheine-glyoxylate adduct; 0.75 mM for 2-mercaptoethanol-glyoxylate adduct; 1.2 mM for DL-2-hydroxybutyrate; 2.2 mM for coenzyme A-glyoxylate adduct
Source tissue: kidney

Phillips, D.R.; Duley, J.A.; Fennell, D.J.; Holmes, R.S. The self-association of L-alpha-hydroxyacid oxidase (1976), Biochim. Biophys. Acta, 427, 679-687.
Organisms: Rattus sp.
Natural substrates and products: glycolate + O2 -> glyoxylate + H2O2 (isoenzyme A utilizes short chain aliphatic hydroxy acids, isoenzyme B utilizes long-chain and aromatic hydroxyacids, that may also utilize L-amino acids)
Cofactors: FMN
Source tissue: kidney (isoenzyme L-2-hydroxyacid oxidase B); liver (isoenzyme L-2-hydroxyacid oxidase A)
Molecular weight: 150000 Da (isoenzymes A and B, gel filtration, sedimentation equilibrium analysis, self-association at low protein concentrations)

Duley, J.A.; Holmes, R.S. L-alpha-hydroxyacid oxidase isozymes. Purification and properties (1976), Eur. J. Biochem., 63, 163-173.
Organisms: Mus musculus, Rattus sp.
Natural substrates and products: glycolate + O2 -> glyoxylate + H2O2 (substrate for isoenzyme A) [Mus musculus, Rattus sp.]; L-2-hydroxyisocaproate + O2 -> 2-oxoisocaproate + H2O2 (substrate for isoenzyme B) [Mus musculus, Rattus sp.]
Cofactors: FMN [Mus musculus]; FMN (one FAD per subunit) [Rattus sp.]
Specific activity: 0.88 µmol/min/mg (isoenzyme B) [Rattus sp.]; 3.66 µmol/min/mg (isoemzyme A) [Rattus sp.]
Source tissue: kidney [Mus musculus]; kidney (isoenzyme L-2-hydroxyacid oxidase B) [Rattus sp.]; liver [Mus musculus]; liver (isoenzyme L-2-hydroxyacid oxidase A) [Rattus sp.]
Subunits: x * 37000, isoenzymes A and B, SDS-PAGE [Rattus sp.]; x * 40000, isoenzymes A and B, SDS-PAGE [Mus musculus]
Molecular weight: 37000 Da (x * 37000, isoenzymes A and B, SDS-PAGE) [Rattus sp.]; 40000 Da (x * 40000, isoenzymes A and B, SDS-PAGE) [Mus musculus]
Stability: loss of activity due to loss of irreversibly removed FMN during storage [Rattus sp.]
Purification: partial, isoenzymes A and B [Mus musculus]; to homogeneity, chromatography steps [Rattus sp.]

Cromartie, T.H.; Walsh, C.T. Rat kidney L-alpha-hydroxy acid oxidase: Isolation of enzyme with one flavine coenzyme per two subunits (1975), Biochemistry, 14, 2588-2596.
Organisms: Rattus sp.
Natural substrates and products: DL-2-hydroxybutyrate + O2 -> 2-oxobutyrate + H2O2; DL-2-hydroxycaproate + O2 -> 2-oxocaproate + H2O2; DL-2-hydroxyisovalerate + O2 -> 2-oxoisovalerate + H2O2 (low activity); DL-2-hydroxyvalerate + O2 -> 2-oxovalerate + H2O2; DL-lactate + O2 -> pyruvate + H2O2; glycolate + O2 -> glyoxylate + H2O2 (preference for long chain substrates, more efficient hydroxy acid oxidase than an amino acid oxidase); L-leucine + O2 -> ? + H2O2; L-lysine + O2 -> ? + H2O2; L-methionine + O2 -> ? + H2O2; L-tryptophan + O2 -> ? + H2O2
Substrates and products: DL-3-chlorolactate + O2 -> 3-chloropyruvate + H2O2 (best substrate tested); DL-alpha-phenyllactate + O2 <=> ? + H2O2; DL-phenyllactate + O2 -> phenylpyruvate + H2O2; L-2-hydroxyphenyllactate + O2 -> ? + H2O2; L-alpha-hydroxyphenyllactate + O2 <=> ? + H2O2
Cofactors: FMN (one FAD per two subunits)
Inhibitors (-): Dithionite (reduction of FMN); L-leucine (competitive inhibition); pyruvate (competitive inhibition); sodium sulfite (reduces FMN)
Ki: 23 mM for L-leucine
KM: 1.9 mM for L-alpha-hydroxyphenyllactate; 3.2 mM for DL-2-hydroxycaproate; 8 mM for DL-2-hydroxyisovalerate; 13 mM for DL-2-hydroxyvalerate; 14 mM for DL-2-hydroxybutyrate; 15 mM for L-leucine; 27 mM for DL-lactate; 28 mM for DL-3-chlorolactate; 40 mM for L-tryptophan; 53 mM for L-methionine; 71 mM for DL-alpha-phenyllactate; 90 mM for L-lysine
Specific activity: 0.45 µmol/min/mg
Source tissue: kidney
Subunits: tetramer (4 * 47500, SDS-PAGE)
Molecular weight: 47500 Da (4 * 47500, SDS-PAGE); 190000 Da (gel filtration); 250000 Da (sedimentation equilibrium analysis)
pH optimum: 8.4
pH stability: 7.5 (half-maximum oxidation rate); 9 (half-maximum oxidation rate)
Purification: to homogeneity, chromatography steps

Cromartie, T.H.; Walsh, C. Mechanistic studies on the rat kidney flavoenzyme L-alpha-hydroxy acid oxidase (1975), Biochemistry, 14, 3482-3490.
Organisms: Rattus sp.
Natural substrates and products: DL-2-hydroxybutyrate + O2 -> 2-oxobutyrate + H2O2
Substrates and products: DL-2-hydroxy-3-butynoate + O2 -> 2-oxo-3-butynoate + H2O2 (good substrate, but inactivation after 25 turnovers); DL-2-hydroxy-3-heptynoate + O2 -> 2-oxo-3-heptynoate + H2O2 (86% of the activity compared to DL-2-hydroxybutyrate); DL-2-hydroxy-3-hexynoate + O2 -> 2-oxo-3-hexynoate + H2O2 (65% of the activity compared to DL-2-hydroxybutyrate); DL-2-hydroxy-3-octynoate + O2 -> 2-oxo-3-octynoate + H2O2 (70% of the activity compared to DL-2-hydroxybutyrate); DL-2-hydroxy-3-pentynoate + O2 -> 2-oxo-3-pentynoate + H2O2 (2fold higher activity compared to DL-2-hydroxybutyrate); DL-3-chlorolactate + O2 -> 3-chloropyruvate + H2O2; DL-vinylglycolate + O2 -> 2-oxo-3-butenoic acid + H2O2 (90% of the activity compared to DL-2-hydroxybutyrate)
Cofactors: FMN
Inhibitors (-): DL-2-hydroxy-3-butynoate (irreversible inactivation after 25 turnovers, covalent addition to the coenzyme); DL-2-hydroxy-3-heptynoate (inactivation after18000 turnovers); DL-2-hydroxy-3-hexynoate (inactivation after 8500 turnovers); DL-2-hydroxy-3-octynoate (inactivation after 15000 turnovers); DL-2-hydroxy-3-pentynoate (inactivation after 4800 turnovers); DL-vinylglycolate (slight inactivation after 10000 turnovers)
KM: 0.14 mM for DL-2-hydroxy-3-octynoate; 0.38 mM for DL-2-hydroxy-3-heptynoate; 4 mM for DL-2-hydroxy-3-butynoate; 7 mM for DL-2-hydroxy-3-hexynoate; 9 mM for DL-2-hydroxy-3-pentynoate; 10 mM for DL-vinylglycolate
Source tissue: kidney
Purification: partial

Domenech, S.E.; Machado De Domenech, E.E.; Blanco, A. Molecular forms of L-alpha-hydroxy acid oxidase from rat kidney (1973), Biochim. Biophys. Acta, 321, 54-63.
Organisms: Rattus sp.
Natural substrates and products: DL-2-hydroxybutyrate + O2 -> 2-oxobutyrate + H2O2 (higher affinity with C5 and C6 hydroxy acids); DL-2-hydroxycaproate + O2 -> 2-oxocaproate + H2O2; DL-2-hydroxyisocaproate + O2 -> 2-oxoisocaproate + H2O2; DL-2-hydroxyisovalerate + O2 -> 2-oxoisovalerate + H2O2 (low activity); DL-2-hydroxyvalerate + O2 -> 2-oxovalerate + H2O2
Substrates and products: L-lactate + 2,6-dichlorophenolindophenol -> pyruvate + reduced 2,6-dichlorophenolindophenol (lower activity for preparation from "heavy" mitochondria)
Cofactors: FMN
Inhibitors (-): 2-oxobutyrate (non-competitive inhibition at 5 mM); 2-oxoisocaproate (non-competitive inhibition at 5 mM, most active inhibitor of 2-keto acids, oxidation of 2-hydroxybutyrate most sensitive); 2-oxoisovalerate (non-competitive inhibition at 5 mM); 2-oxovalerate (non-competitive inhibition at 5 mM); DL-2-hydroxyisocaproate (marked inhibition above 50 mM); DL-2-hydroxyvalerate (marked inhibition above 50 mM)
KM: 0.6 mM for DL-2-hydroxyvalerate; 0.6 mM for DL-2-hydroxyisocaproate; 0.6 mM for DL-2-hydroxyisovalerate; 0.8-0.9 mM for DL-2-hydroxycaproate; 2.4-2.8 mM for DL-2-hydroxybutyrate; 5.6-5.7 mM for L-lactate
Localisation: cytosol; mitochondrion (preparation of heavy and light mitochondria, 2 distinct molecular forms)
Source tissue: kidney
pH optimum: 8.6-8.9 (substrate: DL-2-hydroxybutyrate); 8.9-9.4 (substrate: DL-2-hydroxyisocaproate)
Purification: to homogeneity, chromatography steps

Ushijima, Y. Identity of aliphatic L-alpha-hydroxyacid oxidase and glycolate oxidase from rat liver (1973), Arch. Biochem. Biophys., 155, 361-367.
Organisms: Rattus sp.
Natural substrates and products: D-lactate + O2 -> pyruvate + H2O2 (traces of activity); DL-2-hydroxybutyrate + O2 -> 2-oxobutyrate + H2O2; DL-2-hydroxyisovalerate + O2 -> 2-oxoisovalerate + H2O2 (low activity); glycolate + O2 -> glyoxylate + H2O2; glyoxylate + O2 -> ? + H2O2 (40% of the activity compared to glycolate); L-2-hydroxyisocaproate + O2 -> 2-oxoisocaproate + H2O2; L-lactate + O2 -> pyruvate + H2O2 (very low activity)
Substrates and products: DL-2-hydroxybutyrate + 2,4-dinitrophenylhydrazine -> 2-oxobutyrate 2,4-dinitrophenylhydrazone + ? (low activity); DL-2-hydroxyisovalerate + 2,4-dinitrophenylhydrazine -> 2-oxoisovalerate 2,4-dinitrophenylhydrazone + ? (very low activity); glycolate + 2,4-dinitrophenylhydrazine -> glyoxylate 2,4-dinitrophenylhydrazone + ? (best substrate tested); L-2-hydroxyisocaproate + 2,4-dinitrophenylhydrazine -> 2-oxoisocaproate 2,4-dinitrophenylhydrazone + ?; L-lactate + 2,4-dinitrophenylhydrazine -> pyruvate 2,4-dinitrophenylhydrazone + ? (very low activity)
Cofactors: FMN
Inhibitors (-): 4-chloromercuribenzoate (strong inhibition at 0.01 mM); 8-hydroxyquinoline (5-17% inhibition at 1 mM); Cu2+ (nearly complete inhibition at 0.025 mM); cysteine (28-38% inhibition of glycolate oxidation at 1 mM); diethyldithiocarbamate (competitive inhibition); diphenylglycolic acid (11-17% inhibition at 52 mM); hydoxylamine (66-67% inhibition at 5 mM); KCN (mixed-type inhibitor); o-Iodosobenzoate (46-62% inhibition at 0.1 mM); o-phenanthroline (5-23% inhibition at 1 mM); oxalate (18% inhibition of glycolate oxidation, 71% inhibition of glyoxylate oxidation at 0.03 mM)
Ki: 0.27-0.39 mM for diethyldithiocarbamate (competitive inhibition); 0.52-0.65 mM for KCN (mixed-type inhibition)
KM: 0.22 mM for glycolate (cosubstrates: 2,4-dinitrophenyl hydrazone); 0.24 mM for glycolate (cosubstrate: O2); 1.24 mM for L-2-Hydroxyisocaproate (cosubstrate: 2,4-dinitrophenyl hydrazone); 1.26 mM for L-2-Hydroxyisocaproate (cosubstrate: O2); 1.41 mM for glyoxylate (cosubstrate: O2); 1.78 mM for glyoxylate (cosubstrate: 2,4-dinitrophenyl hydrazone)
Specific activity: 0.28 µmol/min/mg
Localisation: peroxisome
Source tissue: liver
pH optimum: 8.5
Purification: partial

Schuman, M.; Massey, V. Effect of anions on the catalytic activity of pig liver glycolic acid oxidase (1971), Biochim. Biophys. Acta, 227, 521-537.
Organisms: Sus scrofa
Natural substrates and products: glycolate + O2 -> glyoxylate + H2O2; glyoxylate + O2 -> ? + H2O2
Substrates and products: glycolate + 2,6-dichlorophenolindophenol -> glyoxylate + reduced 2,6-dichlorophenolindophenol; glycolate + ferricyanide -> glyoxylate + ferrocyanide; glyoxylate + 2,6-dichlorophenolindophenol -> ? + reduced 2,6-dichlorophenolindophenol; glyoxylate + ferricyanide -> ? + ferrocyanide
Cofactors: FMN
Activators (+): arsenate (increasing activity up to 0.1 M, inhibition of ferricyanide-linked assay above 0.1 M); phosphate (increasing activity up to 0.1 M, inhibition of ferricyanide-linked assay above 0.1 M)
Inhibitors (-): acetate; arsenate (inhibition of glycolate-ferricyanide or glyoxylate-ferricyanide assay above 0.1 M); Butyrate; glycolate (inhibition above 1.7 mM); Heptanoate; hexanoate; malonate; oxalate; phosphate (inhibition of glycolate-ferricyanide or glyoxylate-ferricyanide assay above 0.1 M); propionate; succinate; valerate
Ki: straight-chain monocarboxylic acids are non-competitive inhibitors with either glycolate or glyoxylate as substrates, dicarboxylic acids are competitive inhibitors with glycolate as substrate, but non-competitive inhibitors for glyoxylate as substrate; 0.092 mM for Heptanoate (non-competitive, glycolate oxidation); 0.3 mM for hexanoate (non-competitive, glycolate oxidation); 0.44 mM for oxalate (competitive, glycolate oxidation, non-competitive for glyoxylate oxidation); 1.2 mM for valerate (non-competitive, glyoxylate reduction); 1.3 mM for valerate (non-competitive, glycolate oxidation); 3.6 mM for Butyrate (non-competitive, glycolate oxidation); 8.2 mM for malonate (non-competitive, glyoxylate reduction); 9.2 mM for malonate (competitive, glycolate oxidation); 9.5 mM for propionate (non-competitive, glycolate oxidation); 14 mM for succinate (competitive, glycolate oxidation); 17 mM for propionate (non-competitive, glyoxylate reduction); 37 mM for acetate (non-competitive, glycolate oxidation); 48 mM for acetate (non-competitive, glyoxylate reduction)
KM: 0.28 mM for dichlorophenolindophenol (cosubstrate: glycolate); 0.42 mM for glycolate (cosubstrate: 2,6-dichlorophenolindophenol)
Source tissue: liver

Schuman, M.; Massey, V. Purification and characterization of glycolic acid oxidase from pig liver (1971), Biochim. Biophys. Acta, 227, 500-520.
Organisms: Sus scrofa
Natural substrates and products: glycolate + O2 -> glyoxylate + H2O2
Substrates and products: glycolate + ferricyanide -> glyoxylate + ferrocyanide
Cofactors: FMN; evidence for a second, unknown chromophore
Source tissue: liver
Post-translational modification: enzyme-sulfite complex
Subunits: x * 51100, calculation from amino acid composition
Molecular weight: 51100 Da (x * 51100, calculation from amino acid composition)
Storage: -20°C, ammonium sulfate precipitate or in solution with 2.5 M glycerol, several months
Purification: to crystalline state, chromatography and precipitation techniques

Scott, P.J.; Visentin, L.P.; Allen, J.M. The enzymatic characteristics of peroxisomes of amphibian and avian liver and kidney (1969), Ann. N. Y. Acad. Sci., 168, 244-264.
Organisms: Gallus gallus, Lithobates pipiens
Substrates and products: glycolate + 2,6-dichlorophenolindophenol -> glyoxylate + reduced 2,6-dichlorophenolindophenol [Gallus gallus, Lithobates pipiens]
Localisation: peroxisome [Gallus gallus, Lithobates pipiens]
Source tissue: kidney [Gallus gallus, Lithobates pipiens]; liver [Gallus gallus, Lithobates pipiens]
Stability: human albumin protects against loss of acitivity during freezing and thawing [Gallus gallus]

Nakano, M.; Ushijima, Y.; Saga, M.; Tsutsumi, Y.; Asami, H. Aliphatic L-alpha-hydroxyacid oxidase from rat livers. Purification and properties (1968), Biochim. Biophys. Acta, 167, 9-22.
Organisms: Rattus sp.
Natural substrates and products: D-lactate + O2 -> pyruvate + H2O2 (traces of activity); DL-2-hydroxybutyrate + O2 -> 2-oxobutyrate + H2O2; DL-2-hydroxycaproate + O2 -> 2-oxocaproate + H2O2; DL-2-hydroxyisovalerate + O2 -> 2-oxoisovalerate + H2O2 (low activity); DL-2-hydroxyvalerate + O2 -> 2-oxovalerate + H2O2; glycolate + O2 -> glyoxylate + H2O2; L-2-hydroxyisocaproate + O2 -> 2-oxoisocaproate + H2O2 (best substrate tested); L-lactate + O2 -> pyruvate + H2O2
Activators (+): ascorbate (17.5-26% activation at 1 mM)
Inhibitors (-): 4-chloromercuribenzoate (strong inhibition at 0.01 mM); 8-hydroxyquinoline (8-17% inhibition at 1 mM); Cu2+ (complete inhibition at 0.025 mM); diethyldithiocarbamate (51-55% inhibition at 1 mM); KCN (30% inhibition of L-2-hydroxyisocaproate oxidation at 1 mM, 91% inhibition of glycolate oxidation at 1 mM); o-Iodosobenzoate (46% inhibition at 0.1 mM); o-phenanthroline (5-14% inhibition at 1 mM); Quinacrine (6% inhibition at 1 mM)
Ki: 0.77 mM for diethyldithiocarbamate (competitive); 0.88 mM for KCN (uncompetitive)
KM: 0.5 mM for glycolate; 1.34 mM for DL-2-hydroxycaproate; 1.65 mM for L-2-Hydroxyisocaproate; 8.5 mM for L-lactate; 12.7 mM for DL-2-hydroxybutyrate
Specific activity: 25.43 µmol/min/mg
Source tissue: liver
Molecular weight: 300000 Da (gel filtration)
pH optimum: 8.5
Purification: to homogeneity, chromatography steps

Eichel, H.J. Oxidation of L-alpha-hydroxy acids by Tetrahymena pyriformis (1966), Biochim. Biophys. Acta, 128, 183-186.
Organisms: Tetrahymena pyriformis
Natural substrates and products: DL-2-hydroxybutyrate + O2 -> 2-oxobutyrate + H2O2 (best substrate tested); DL-2-hydroxycaproate + O2 -> 2-oxocaproate + H2O2 (low activity); DL-2-hydroxyvalerate + O2 -> 2-oxovalerate + H2O2 (low activity); DL-glycerate + O2 -> ? + H2O2; glycolate + O2 -> glyoxylate + H2O2; L-lactate + O2 -> pyruvate + H2O2 (high activity, does not act on D-lactate)
Source tissue: cell culture

Enzyme: EC 1.1.3.15: (S)-2-hydroxy-acid oxidase.
Class: Oxidoreductases > Acting on the CH-OH group of donors > With oxygen as acceptor
Synonyms: (L)-2-HAOX, (S)-2-hydroxy-acid oxidase, peroxisomal, 2-hydroxy acid oxidase, CSUB_C1080, EC 1.1.3.1, GLO, Glo1, GLO3, Glo4, glycolate oxidase, GO, GO1, GOX, GOX1, GOX2, HAO1, Hao2, HAOX, HAOX1, HAOX2, HAOX3, hydroxy-acid oxidase A, hydroxy-acid oxidase B, hydroxyacid oxidase 1, hydroxyacid oxidase A, L-2-hydroxy acid oxidase, L-2-hydroxyacid oxidase A, L-alpha-hydroxy acid oxidase, L-amino acid oxidase, L-LAC-OX, L-lactate monooxygenase, L-lactate oxidase, L-LOx, lactate oxidase, LCHAO, LctO, lHAOX1, lHAOX2, long chain hydroxy acid oxidase, long chain l-2-hydroxy acid oxidase, long chain L-2-hydroxy acid oxidase 2, long-chain 2-hydroxy acid oxidase, long-chain L-alpha-hydroxy acid oxidase, LOX, More, NbS00005125g0015, NbS00060838g0004, Nbv5tr6245008, Os03g0786100, Os04g0623500, Os07g0616500, oxidase, L-2-hydroxy acid, RCOM_0631490, RCOM_0684800
KEGG pathways: Biosynthesis of secondary metabolites; Glyoxylate and dicarboxylate metabolism; Microbial metabolism in diverse environments
BRENDA pathways: glycine metabolism; glycolate and glyoxylate degradation
MetaCyc pathways: glutarate degradation; mandelate degradation I; photorespiration I
Iwamoto 2000, Names used: 2-hydroxy acid oxidase (3 isoenzymes: HAOX1, HAOX2, HAOX3)
Ferjancic-Biagini 1998, Protein: chicken
Ferjancic-Biagini 1998, Names used: L-2-hydroxyacid oxidase A
Stenberg 1997, Protein: spinach
Payne 1997, Protein: spinach
Stenberg 1996, Protein: spinach
Payne 1995, Protein: spinach
Sandalova 1993, Protein: spinach
Dupuis 1990, Protein: chicken
Dupuis 1990, Names used: L-2-hydroxyacid oxidase A
Schuman 1971a, Protein: pig
Schuman 1971b, Protein: pig
Scott 1969, Protein: chicken [Gallus gallus]